Activation, Long term AHR receptor driven direct and indirect gene expression changes leads to N/A, Hepatotoxicity, Hepatopathy, including a constellation of observable effects
Key event relationship 172, AOP-Wiki
Upstream event: Activation, Long term AHR receptor driven direct and indirect gene expression changes
Downstream event: N/A, Hepatotoxicity, Hepatopathy, including a constellation of observable effects

Part of:
- Sustained AhR Activation leading to Rodent Liver Tumours (AOP 41)

Description:
It is not exactly known just how sustained AHR activation leads to hepatotoxicity. Nonetheless, the constellation of different histopathological alterations included in toxic hepatopathy are highly associated with tumor formation (Simon et al. 2009).

Biological plausibility:
The quantitative relationship discussed in the sustained AHR activation (MIE) page and also presented below in common to dioxin-like chemicals (NTP, 2006a, 2006b, 2006c, 2006d, 2006e, 2006f). In addition, rats fed indole-3-carbinol for eight weeks in an initiation-promotion medium term assay showed the development of oxidative stress, likely due to induction of CYP1A and other phase I enzymes. The development of AHF, here noted as KE#1 was also enhanced (Shimamoto et al. 2011).

Empirical evidence:
Many two-year bioassays of dioxin-like chemicals showed both sustained AHR activation measured by CYP induction as well as toxic hepatopathy (NTP, 2006a, 2006b, 2006c, 2006d, 2006e, 2006f).

Uncertainties and inconsistencies:
While the exact mechanism of how sustained AHR activation leads to toxic hepatopathy, a large number of observations lend certainty to the relationship.

Quantitative understanding:
Figure 4: Indirect key event relationships. Sustained AHR activation was identified as the MIE and determined as the product of fractional AHR activation measured by CYP1A1 induction and time in weeks. The frequency of histopathology and tumors observed in rats in the NTP bioassays was plotted against sustained AHR activation. A) Relationships between the MIE and aspects of KE2 (hepatopathy and hyperplasia; all response shown as filled circles). B) Relationships between the MIE and the two tumor types representing the adverse outcome (AO) (responses shown as an X). The Hill coefficients, BMD21 and TDV21 values are shown in the table below. The values shown as open circles in the two plots in B show tumor responses in animals in the stop-exposure group that were exposed to the maximum DLC concentration for 31 weeks (see text for discussion). In each plot in B, three values, one each for TCDD, 4-PeCDF and PCB-126, are shown for the stop-exposure experiments and only two are not obscured by the other responses. The numerical ESA50 values are the half-maximal level of sustained AHR activation similar to an EC50 and described in the text.
The quantitative KER linking the sustained AHR activation to Hepatotoxicity/Hepatopathy is shown in Fig. 4 at the left. Indirect key event relationships. Sustained AHR activation was identified as the MIE and determined as the product of fractional AHR activation measured by CYP1A1 induction and time in weeks. The frequency of histopathology and tumors observed in rats in the NTP bioassays was plotted against sustained AHR activation. A) Relationships between the MIE and aspects of Hepatotoxicity/Hepatopathy and Cellular Proliferation / Hyperplasia; all response shown as filled circles). B) Relationships between the MIE and the two tumor types representing the adverse outcome (AO) (responses shown as an X). The Hill coefficients, BMD21 and TDV21 values are shown in the table below. The values shown as open circles in the two plots in B show tumor responses in animals in the stop-exposure group that were exposed to the maximum DLC concentration for 31 weeks. In each plot in B, three values, one each for TCDD, 4-PeCDF and PCB-126, are shown for the stop-exposure experiments and only two are not obscured by the other responses. The numerical ESA50 values are the half-maximal level of sustained AHR activation similar to an EC50 and described in the text.Using methods described in Simon et al. (2014), the transitional dose values of the sustained AHR activation index based on a 21% response level are shown in the table below Here, the transitional dose value is the projection from the 21% response level to the background response level using the slope of the dose-response at this same 21% response level (Sand et al., 2006; Simon et al., 2014). While not definitive thresholds, transitional dose values based on the 21% response level can be used as an approximation of a threshold. As noted, toxic hepatopathy includes a constellation of effects and the transitional dose value has the lowest value of the three effects representing the Hepatotoxicity/Hepatopathy and the Cellular Proliferation / Hyperplasia.
Hill Model parameters and Transitional Dose Values (TDV) for Hepatotoxicity/Hepatopathy, Cellular Proliferation / Hyperplasia and the occurrence of Hepatocellular and Bile Duct Tumors based on the Quantitative Measure of the MIE or Sustained AHR Activation in ppb-weeks
Endpoint | Hill Coeff. | Kd in SAA units | BMD21 in SAA units | TDV21 in SAA units
KE#2
Toxic Hepatopathy | 2.139 | 61.92 | 33.2 | 29.2
ESA50 (Fig. 4) is similar to an EC50 - it is the effective level of sustained AHR activation necessary to achieve a 50% response. As described, the level of sustained AHR activation can be calculated by multiplying the fractional level of AHR activation measured by CYP1A1 induction by the number of weeks of dosing. Bile duct hyperplasia occurs at a higher level of sustained AHR activation and oval cell hyperplasia at an even higher level (Fig. 5A, middle and bottom plots). The dose-response for oval cell hyperplasia is much steeper than the other two histopathological effects that comprise KE#3. Although speculative, this higher level of sustained AHR activation needed for bile duct hyperplasia may be the reason why Kociba et al. (1978) failed to observe bile duct tumors whereas they were observed in NTP (2006a). Possibly, the distinction between the two studies may be that dosage regimen (diet vs. gavage) or changes in the Sprague-Dawley strain over time. In the rats used in Kociba et al. (1978), the degree of sustained AHR activation needed for promotion of bile duct tumors may not have been achieved.

Taxonomic applicability:
The relationship between Hepatoxicity/Hepatopathy and downstream KEs of Cellular Proliferation / Hyperplasia and Hepatocellular and Bile Duct Tumors does not appear to occur in humans; however, a comprehensive assessment of this KER in humans has not been conducted in a fashion appropriate for this AOP.

References:
Kociba, R.J., Keyes, D.G., Beyer, J.E., Carreon, R.M., Wade, C.E., Dittenber, D.A., Kalnins, R.P., Frauson, L.E., Park, C.N., Barnard, S.D., Hummel, R.A., Humiston, C.G., 1978. Results of a two-year chronic toxicity and oncogenicity study of 2,3,7,8-tetrachlorodibenzo-p-dioxin in rats. Toxicol. Appl. Pharmacol. 46, 279-303.
NTP, 2006a. NTP technical report on the toxicology and carcinogenesis studies of 2,3,7,8-tetrachlorodibenzo-p-dioxin (TCDD) (CAS No. 1746-01-6) in female Harlan Sprague-Dawley rats (Gavage Studies). Natl. Toxicol. Program Tech. Rep. Ser. 4-232.
NTP, 2006b. NTP toxicology and carcinogenesis studies of 2,3,4,7,8- Pentachlorodibenzofuran (PeCDF) (CAS No. 57117-31-4) in female Harlan Sprague-Dawley rats (Gavage studies). Natl. Toxicol. Program Tech. Rep. Ser. 1-198.
NTP, 2006c. NTP toxicology and carcinogenesis studies of 3,3',4,4',5- pentachlorobiphenyl (PCB 126) (CAS No. 57465-28-8) in female Harlan Sprague-Dawley rats (Gavage Studies). Natl. Toxicol. Program Tech. Rep. Ser. 4-246.
NTP, 2006d. NTP technical report on the toxicology and carcinogenesis studies of 2,2',4,4',5,5'-hexachlorobiphenyl (PCB 153) (CAS No. 35065-27-1) in female Harlan Sprague-Dawley rats (Gavage studies). Natl. Toxicol. Program Tech. Rep. Ser. 4-168.
NTP, 2006e. NTP toxicology and carcinogenesis studies of a binary mixture of 3,3' ,4,4' ,5-Pentachlorobiphenyl (PCB 126) (CAS No. 57465-28-8) and 2,20,4,40,5,50-Hexachlorobiphenyl (PCB 153) (CAS No. 35065-27-1) in female Harlan Sprague-Dawley rats (Gavage studies). Natl. Toxicol. Program Tech. Rep. Ser. 1-258.
NTP, 2006f. NTP toxicology and carcinogenesis studies of a mixture of 2,3,7,8- tetrachlorodibenzo-p-dioxin (TCDD) (CAS No. 1746-01-6), 2,3,4,7,8- pentachlorodibenzofuran (PeCDF) (CAS No. 57117-31-4), and 3,3',,4,4' ,5- pentachlorobiphenyl (PCB 126) (CAS No. 57465-28-8) in female Harlan Sprague-Dawley rats (Gavage studies). Natl. Toxicol. Program Tech. Rep. Ser. 1-180.
Sand, S., von Rosen, D., Victorin, K., Filipsson, A.F., 2006. Identification of a critical dose level for risk assessment: developments in benchmark dose analysis of continuous endpoints. Toxicol. Sci. 90, 241-251.
Shimamoto, K., Dewa, Y., Ishii, Y., Kemmochi, S., Taniai, E., Hayashi, H., Imaoka, M., Morita, R., Kuwata, K., Suzuki, K., Shibutani, M., Mitsumori, K., 2011. Indole-3-carbinol enhances oxidative stress responses resulting in the induction of preneoplastic liver cell lesions in partially hepatectomized rats initiated with diethylnitrosamine. Toxicology. 283, 109-17
Simon, T., Aylward, L.L., Kirman, C.R., Rowlands, J.C., Budinsky, R.A., 2009. Estimates
of cancer potency of 2,3,7,8-tetrachlorodibenzo(p)dioxin using linear and nonlinear dose-response modeling and toxicokinetics. Toxicol. Sci. 112, 490-506.
Simon, T.W., Simons, S.S., Preston, R.J., Boobis, A.R., Cohen, S.M., Doerrer, N.G., Fenner-Crisp, P.A., McMullin, T.S., McQueen, C.A., Rowlands, J.C., RISK21 Dose- Response Subteam, 2014. The use of mode of action information in risk assessment: quantitative key events/dose-response framework for modeling the dose-response for key events. Crit. Rev. Toxicol. 44 (Suppl. 3), 17-43.